EC 1.1.1.86: ketol-acid reductoisomerase (NADP+) (BRENDA) (part 3 of 7)
Reaction: (2R)-2,3-dihydroxy-3-methylbutanoate + NADP+ = (2S)-2-hydroxy-2-methyl-3-oxobutanoate + NADPH + H+

Inhibitors (-) (continued):
- N'-(5-(4-methoxyphenyl)-1,3,4-thiadiazol-2-yl)-N-cyclopropyformyl-thiourea; Oryza sativa [Liu 2009]
- N'-(5-(4-nitrophenyl)-1,3,4-thiadiazol-2-yl)-N-cyclopropyformyl-thiourea; Oryza sativa [Liu 2009]
- N'-(5-butyl-1,3,4-thiadiazol-2-yl)-N-cyclopropyformyl-thiourea; Oryza sativa [Wang 2008, Liu 2009]
- N'-(5-ethyl-1,3,4-thiadiazol-2-yl)-N-cyclopropyformyl-thiourea; Oryza sativa [Wang 2008]
- N'-(5-furan-1,3,4-thiadiazol-2-yl)-N-cyclopropyformyl-thiourea; Oryza sativa [Liu 2009]
- N'-(5-heptyl-1,3,4-thiadiazol-2-yl)-N-cyclopropyformyl-thiourea; Oryza sativa [Wang 2008]
- N'-(5-iso-propyl-1,3,4-thiadiazol-2-yl)-N-cyclopropyformyl-thiourea; Oryza sativa [Wang 2008]
- N'-(5-isopropyl-1,3,4-thiadiazol-2-yl)-N-cyclopropyformyl-thiourea; Oryza sativa [Liu 2009]
- N'-(5-methyl-1,3,4-thiadiazol-2-yl)-N-cyclopropyformyl-thiourea; Oryza sativa [Wang 2008]
- N'-(5-octyl-1,3,4-thiadiazol-2-yl)-N-cyclopropyformyl-thiourea; Oryza sativa [Wang 2008]
- N'-(5-pentyl-1,3,4-thiadiazol-2-yl)-N-cyclopropyformyl-thiourea; Oryza sativa [Wang 2008]
- N'-(5-phenyl-1,3,4-thiadiazol-2-yl)-N-cyclopropyformyl-thiourea; Oryza sativa [Liu 2009]
- N'-(5-propyl-1,3,4-thiadiazol-2-yl)-N-cyclopropyformyl-thiourea; Oryza sativa [Wang 2008]
- N-(2-(piperidin-1-yl)ethyl)phthalimide; Spinacia oleracea [Wang 2009a]
- N-(3-bromophenyl)-1-cyanocyclopropanecarboxamide (inhibition rate: 17.25%); Spinacia oleracea [Liu 2007]
- N-(3-chlorophenyl)-1-cyanocyclopropanecarboxamide (inhibition rate: 0%); Spinacia oleracea [Liu 2007]
- N-(4-bromophenyl)-1-cyanocyclopropanecarboxamide (inhibition rate: 32.23%); Spinacia oleracea [Liu 2007]
- N-(4-chlorophenyl)-1-cyanocyclopropanecarboxamide (inhibition rate: 93.92%); Spinacia oleracea [Liu 2007]
- N-(4-chlorophenyl)-N'-[5-(5-nitrothiophen-2-yl)-1,3,4-thiadiazol-2-yl]thiourea (low toxicity against HEK 293T cell lines); Mycobacterium tuberculosis [Krishna 2020]
- N-(4-methoxyphenyl)-N'-[5-(5-nitrofuran-2-yl)-1,3,4-thiadiazol-2-yl]thiourea (low toxicity against HEK 293T cell lines); Mycobacterium tuberculosis [Krishna 2020]
- N-(4-methoxyphenyl)-N'-[5-(5-nitrothiophen-2-yl)-1,3,4-thiadiazol-2-yl]thiourea (low toxicity against HEK 293T cell lines); Mycobacterium tuberculosis [Krishna 2020]
- N-(5-substituted-1,3,4-thiadiazol-2-yl)-N-cyclopropylformyl-thiourea; Oryza sativa [Liu 2009]
- N-[(4-methoxyphenyl)carbamoyl]-5-(5-nitrothiophen-2-yl)-1,3,4-thiadiazol-2-aminide; Mycobacterium tuberculosis [Krishna 2019]
- N-Hydroxy-N-isopropyloxamate; Spinacia oleracea, Oryza sativa, Mycobacterium tuberculosis [Wessel 1998, Wang 2007, Liu 2010, Lv 2016, Wun 2020]
- N-Hydroxy-N-isopropyloxamate (competitive); Spinacia oleracea [Biou 1997]
- N-Hydroxy-N-isopropyloxamate (i.e. IpOHA, potent competitive inhibitor in vitro but weak in vivo); Spinacia oleracea, Oryza sativa [Wang 2008, Liu 2009]
- N-Hydroxy-N-isopropyloxamate (irreversible); Campylobacter jejuni [Wun 2020]
- N-Hydroxy-N-isopropyloxamate (nearly irreversible, competitive; nearly irreversible, poor herbicidal action); Ipomoea purpurea, Solanum nigrum, Spinacia oleracea [Dumas 1994]
- N-Hydroxy-N-isopropyloxamate (very strong, nearly irreversible inhibition, inhibition also with N-alkyl substituted derivates, tightest binding in presence of Mg2+ and NADPH); Escherichia coli [Aulabaugh 1990]
- N-isopropyloxalyl hydroxamate (0.2 mM, 100% inhibition); Oryza sativa Japonica Group [Wang 2017]
- N-isopropyloxalyl hydroxamate (binds slowly to the enzyme, binds in a competitively and in multi-dentate manner to the enzyme. The observation that the inhibitor is processed to its deoxygenated form in crystallo provides an alternative explanation for the relatively weak herbicidal/antimicrobial activity affordsed by N-isopropyloxalyl hydroxamate despite its low Ki value; the compounds bind competitively and in multi-dentate manner to the enzyme. Binds slowly to the enzyme. Intact N-isopropyloxalyl hydroxamate is present in only 25% of binding sites, whereas its deoxygenated form is present in the remaining sites. This deoxy form of N-isopropyloxalyl hydroxamate binds rapidly to the enzyme, but with much weaker affinity (Ki: 0.021 mM)); Staphylococcus aureus [Patel 2017]
- NADH; Neurospora crassa [Kiritani 1966]
- NADP+; Neurospora crassa, Escherichia coli [Kiritani 1966, Chunduru 1989]
- NADP+ (competitive with NADPH); Spinacia oleracea [Dumas 1989]
- NADP+ (linear non-competitive with respect to 2-acetolactate, linear competitive inhibitor of NADPH); Salmonella enterica subsp. enterica serovar Typhimurium [Shematek 1973]
- NADP+ (product inhibition); Spinacia oleracea [Dumas 1992]
- NADPH; Escherichia coli [Rane 1997]
- valine; Corynebacterium glutamicum [Leyval 2003]

Ki:
- inhibition mechanism and kinetics; Oryza sativa [Lee 2005]
- 0.0000079 mM for N-isopropyloxalyl hydroxamate (pH 8.0, 25°C); Staphylococcus aureus [Patel 2017]
- 0.0000079 mM for N-isopropyloxalyl hydroxamate (pH 8.0, 25°C, intact N-isopropyloxalyl hydroxamate is present in only 25% of binding sites, whereas its deoxygenated form is present in the remaining sites. This deoxy form of N-isopropyloxalyl hydroxamate binds rapidly to the enzyme, but with much weaker affinity (Ki: 0.021 mM)); Staphylococcus aureus [Patel 2017]
- 0.00002 mM for 1-aminocarbonyl-cyclopropane carboxylate; Oryza sativa [Wang 2007]
- 0.000026 mM for N-Hydroxy-N-isopropyloxamate (pH 8.0, 25°C); Campylobacter jejuni, Mycobacterium tuberculosis [Wun 2020]
- 0.000058 mM for 1-cyano-cyclopropane carboxylate; Oryza sativa [Wang 2007]
- 0.00009 mM for cyclopropane-1,1-dicarboxylate; Oryza sativa [Wang 2007]
- 0.0000903 mM for cyclopropane-1,1-dicarboxylate (pH 8.0, 30°C, recombinant enzyme, versus hydroxypyruvate); Oryza sativa [Lee 2005]
- 0.0000903 mM for N-isopropyloxalyl hydroxamate (pH and temperature not specified in the publication); Oryza sativa Japonica Group [Wang 2017]
- 0.0000974 mM for N-Hydroxy-N-isopropyloxamate (at pH 8.5 and 37°C); Mycobacterium tuberculosis [Lv 2016]
- 0.00019 mM for 2-dimethylphosphinoyl-2-hydroxyacetic acid (pH 7.5, 25°C, with 2-aceto-2-hydroxybutyrate as substrate); Hordeum vulgare [Durner 1993]
- 0.0003 mM for 2-dimethylphosphoryl-2-hydroxy-acetic acid (pH 8.0, 25°C); Campylobacter jejuni, Mycobacterium tuberculosis [Wun 2020]
- 0.00038 mM for (2E)-N-[[4-(4,6-dimethylpyrimidin-2-yl)piperazin-1-yl]methyl]-1-[(2-fluorophenyl)(imino)methyl]-2-[(4-fluorophenyl)methylidene]hydrazine-1-carbothioamide (pH and temperature not specified in the publication); Oryza sativa Japonica Group [Wang 2017]
- 0.00046 mM for 2-dimethylphosphinoyl-2-hydroxyacetic acid (pH 7.5, 25°C, with 2-acetolactate as substrate); Hordeum vulgare [Durner 1993]
- 0.000716 mM for dimethylmalonate (pH 8.0, 30°C, recombinant enzyme); Oryza sativa [Lee 2005]
- 0.0012 mM for NADPH (pH 8.0, 22°C, wild-type enzyme); Escherichia coli [Rane 1997]
- 0.0018 mM for NADPH (pH 8.0, 22°C, mutant enzyme K69L); Escherichia coli [Rane 1997]
- 0.00202 mM for N-(4-methoxyphenyl)-N'-[5-(5-nitrofuran-2-yl)-1,3,4-thiadiazol-2-yl]thiourea (pH 8.0, 25°C); Mycobacterium tuberculosis [Krishna 2020]
- 0.0025 mM for ethylene glycol (pH 8.0, 30°C, recombinant enzyme, competitive mode); Oryza sativa [Leung 2009]
- 0.0027 mM for N-Hydroxy-N-isopropyloxamate (pH 8.0, 30°C); Oryza sativa [Liu 2010]
- 0.00273 mM for cyclopropane-1,1-dicarboxylate (pH 8.0, 25°C); Staphylococcus aureus [Patel 2017]
- 0.00275 mM for cyclopropane-1,1-dicarboxylate (pH and temperature not specified in the publication); Oryza sativa Japonica Group [Wang 2017]
- 0.00275 mM for N-Hydroxy-N-isopropyloxamate; Oryza sativa [Wang 2007]
- 0.00277 mM for cyclopropane-1,1-dicarboxylate (pH 8.0, 25°C); Staphylococcus aureus [Patel 2017]
- 0.00303 mM for cyclopropane-1,1-dicarboxylate (pH 8.0, 25°C); Campylobacter jejuni, Mycobacterium tuberculosis [Wun 2020]
- 0.00306 mM for ((4-methoxyphenyl)carbamoyl) (5-(5-nitrothiophen-2-yl)-1,3,4-thiadiazol-2-yl)amide (pH 8.0, 25°C); Mycobacterium tuberculosis [Krishna 2020]
- 0.00306 mM for N-[(4-methoxyphenyl)carbamoyl]-5-(5-nitrothiophen-2-yl)-1,3,4-thiadiazol-2-aminide (pH 8.0, 25°C); Mycobacterium tuberculosis [Krishna 2019]
- 0.0032 mM for ethylene glycol (pH 8.0, 30°C, recombinant enzyme, uncompetitive mode); Oryza sativa [Leung 2009]
- 0.00371 mM for (E)-[6-(4-fluorophenyl)-2-sulfanylidene-1,6-dihydropyrimidin-5(2H)-ylidene](4-methylphenyl)methanolate (pH 8.0, 25°C); Mycobacterium tuberculosis [Krishna 2019]
- 0.0039 mM for NADPH (pH 8.0, 22°C, mutant enzyme K75Q); Escherichia coli [Rane 1997]
- 0.00472 mM for N-(4-chlorophenyl)-N'-[5-(5-nitrothiophen-2-yl)-1,3,4-thiadiazol-2-yl]thiourea (pH 8.0, 25°C); Mycobacterium tuberculosis [Krishna 2020]
- 0.005 mM for NADP+ (pH 8.2, 30°C, NADPH as variable substrate, 0.2 mM (2S)-2-acetolactate as fixed substrate); Spinacia oleracea [Dumas 1992]
- 0.00548 mM for N-(4-methoxyphenyl)-N'-[5-(5-nitrofuran-2-yl)-1,3,4-thiadiazol-2-yl]thiourea (pH 8.0, 25°C); Mycobacterium tuberculosis [Krishna 2020]
- 0.0056 mM for 1-hydroxycyclopropanecarboxylate (pH 8.0, 30°C, recombinant enzyme); Oryza sativa [Lee 2005]
- 0.00659 mM for (2E)-1-[(2-fluorophenyl)(imino)methyl]-2-[(4-fluorophenyl)methylidene]-N-[(piperazin-1-yl)methyl]hydrazine-1-carbothioamide (pH and temperature not specified in the publication); Oryza sativa Japonica Group [Wang 2017]
- 0.0075 mM for NADP+ (pH 8.2, 30°C, NADPH as variable substrate, 0.2 mM (2S)-2-aceto-2-hydroxybutanoate as fixed substrate); Spinacia oleracea [Dumas 1992]
- 0.00835 mM for N-(4-chlorophenyl)-N'-[5-(5-nitrothiophen-2-yl)-1,3,4-thiadiazol-2-yl]thiourea (pH 8.0, 25°C); Mycobacterium tuberculosis [Krishna 2020]
- 0.00846 mM for (2E)-1-[(2-fluorophenyl)(imino)methyl]-N-[(piperazin-1-yl)methyl]-2-[[4-(trifluoromethyl)phenyl]methylidene]hydrazine-1-carbothioamide (pH and temperature not specified in the publication); Oryza sativa Japonica Group [Wang 2017]
- 0.0085 mM for NADPH (pH 8.0, 22°C, mutant enzyme R68Q); Escherichia coli [Rane 1997]
- 0.00927 mM for N-(4-methoxyphenyl)-N'-[5-(5-nitrothiophen-2-yl)-1,3,4-thiadiazol-2-yl]thiourea (pH 8.0, 25°C); Mycobacterium tuberculosis [Krishna 2020]
- 0.01975 mM for (2E)-2-[(4-chlorophenyl)methylidene]-1-[(2-fluorophenyl)(imino)methyl]-N-[(piperazin-1-yl)methyl]hydrazine-1-carbothioamide (pH and temperature not specified in the publication); Oryza sativa Japonica Group [Wang 2017]
- 0.0203 mM for 1-aminocarbonylcyclopropanecarboxylate (pH 8.0, 30°C, recombinant enzyme); Oryza sativa [Lee 2005]
- 0.0226 mM for NADPH (pH 8.0, 22°C, mutant enzyme K76Q); Escherichia coli [Rane 1997]
- 0.031 mM for 1-carbamoylcyclopropanecarboxylic acid (pH 8.0, 30°C); Oryza sativa [Liu 2010]
- 0.034 mM for methyl [hydroxy(1-methylethyl)amino](oxo)acetate; Oryza sativa [Wang 2007]
- 0.035 mM for ethyl [(2-chlorophenyl)(hydroxy)amino](oxo)acetate; Oryza sativa [Wang 2007]
- 0.03519 mM for (2E)-2-[(4-chlorophenyl)methylidene]-N-[[4-(4,6-dimethylpyrimidin-2-yl)piperazin-1-yl]methyl]-1-[imino(3,4,5-trimethoxy-2-nitrophenyl)methyl]hydrazine-1-carbothioamide (pH and temperature not specified in the publication); Oryza sativa Japonica Group [Wang 2017]
- 0.049 mM for ethyl [hydroxy(2-methylphenyl)amino](oxo)acetate; Oryza sativa [Wang 2007]
- 0.0585 mM for 1-cyano-cyclopropane-1-carboxylate (pH and temperature not specified in the publication); Oryza sativa Japonica Group [Wang 2017]
- 0.0585 mM for 1-cyanocyclopropanecarboxylate (pH 8.0, 30°C, recombinant enzyme); Oryza sativa [Lee 2005]
- 0.076 mM for cyclopropane-1,1-dicarboxylic acid (pH 8.0, 30°C); Oryza sativa [Liu 2010]
- 0.095 mM for 1-cyanocyclopropanecarboxylic acid (pH 8.0, 30°C); Oryza sativa [Liu 2010]
- 0.095 mM for 2,3-dihydroxyisovalerate (pH 8.2, 30°C, (2S)-2-acetolactate as variable substrate, 0.250 mM NADPH as fixed substrate); Spinacia oleracea [Dumas 1992]
- 0.145 mM for 2,3-dihydroxy-3-isovalerate (pH 8.2, 30°C, (2S)-2-aceto-2-hydroxybutanoate as variable substrate, 0.250 mM NADPH as fixed substrate); Spinacia oleracea [Dumas 1992]
- 0.225 mM for NADP+ (pH 8.2, 30°C, (2S)-2-aceto-2-hydroxybutanoate as variable substrate, 0.075 mM NADPH as fixed substrate); Spinacia oleracea [Dumas 1992]
- 0.24 mM for 2-hydroxy-2-methyl-3-oxopentanoate (pH 8.2, 30°C, (2S)-2-aceto-2-hydroxybutanoate as variable substrate, 0.075 mM NADPH as fixed substrate); Spinacia oleracea [Dumas 1992]
- 0.245 mM for 2-hydroxy-2-methyl-3-oxopentanoate (pH 8.2, 30°C, (2S)-2-acetolactate as variable substrate, 0.075 mM NADPH as fixed substrate); Spinacia oleracea [Dumas 1992]
- 0.33 mM for NADP+ (pH 8.2, 30°C, (2S)-2-acetolactate as variable substrate, 0.075 mM NADPH as fixed substrate); Spinacia oleracea [Dumas 1992]
- 0.35 mM for 4,4'-(pentamethylenedioxy)dibenzamidne bis(2-hydroxyethanesulfonate); Oryza sativa [Wang 2008]
- 0.351 mM for ethyl [hydroxy(4-methylphenyl)amino](oxo)acetate; Oryza sativa [Wang 2007]
- 0.935 mM for 2,3-dihydroxyisovalerate (pH 8.2, 30°C, NADPH as variable substrate, 0.2 mM (2S)-2-acetolactate as fixed substrate); Spinacia oleracea [Dumas 1992]
- 1.5 mM for 2,3-dihydroxyisovalerate (pH 8.2, 30°C, NADPH as variable substrate, 0.2 mM (2S)-2-aceto-2-hydroxybutanoate as fixed substrate); Spinacia oleracea [Dumas 1992]
- 1.7 mM for 2-hydroxy-2-methyl-3-oxopentanoate (pH 8.2, 30°C, NADPH as variable substrate, 0.2 mM (2S)-2-acetolactate as fixed substrate); Spinacia oleracea [Dumas 1992]
- 1.704 mM for ethyl [[4-(cyanomethyl)phenyl](hydroxy)amino](oxo)acetate; Oryza sativa [Wang 2007]
- 207.9 mM for 1-cyano-N-[[(E)-(3,3-dichloroprop-1-yn-1-yl)diazenyl]sulfanyl]cyclopropanecarboxamide; Spinacia oleracea [Liu 2007]
- 3.6 mM for 2-hydroxy-2-methyl-3-oxopentanoate (pH 8.2, 30°C, NADPH as variable substrate, 0.2 mM (2S)-2-aceto-2-hydroxybutanoate as fixed substrate); Spinacia oleracea [Dumas 1992]
- 95.3 mM for 1-cyanocyclopropanecarboxylic acid; Spinacia oleracea [Liu 2007]
- for 1-cyano-N-(4-methylphenyl)cyclopropanecarboxamide (value above 300); Spinacia oleracea [Liu 2007]

KM:
- 0.00016 mM for NADPH (pH 8.0, 37°C, mutant E213D); Escherichia coli [Tyagi 2005a]
- 0.0004 mM for NADPH (pH 8.0, 25°C); Sulfolobus acidocaldarius [Chen 2018]
- 0.0017 mM for NADPH (pH 8.2, 30°C); Spinacia oleracea [Dumas 1992]
- 0.002 mM for 2-aceto-2-hydroxybutyrate (pH 7.4, 25°C); Escherichia coli [Aulabaugh 1990]
- 0.002 mM for NADPH (pH 7.4, 25°C); Escherichia coli [Aulabaugh 1990]
- 0.0025 mM for NADPH (pH 8.0, 22°C, reaction with acetolactate, mutant enzyme K75Q); Escherichia coli [Rane 1997]
- 0.00253 mM for NADPH (pH 8.0, 37°C, wild-type enzyme); Escherichia coli [Tyagi 2005a]
- 0.0031 mM for NADPH (pH 8.0, 37°C, mutant H132K); Escherichia coli [Tyagi 2005a]
- 0.0035 mM for NADPH (pH 8.2, 30°C, wild type enzyme); Spinacia oleracea [Wessel 1998]
- 0.0043 mM for NADPH (pH 7.5, 25°C); Hordeum vulgare [Durner 1993]
- 0.0048 mM for NADPH (pH 8.0, 37°C, mutant E393D); Escherichia coli [Tyagi 2005a]
- 0.005 mM for NADPH (pH 8.0, 37°C, mutant D217N); Escherichia coli [Tyagi 2005a]
- 0.005 mM for NADPH (pH 8.0, 37°C, mutant S414T); Escherichia coli [Tyagi 2005a]
- 0.0052 mM for NADPH (pH 8.2, 30°C, deletion mutant DELTA423-430/F431S); Spinacia oleracea [Wessel 1998]
- 0.0057 mM for NADPH (pH 8, 30°C, isoenzyme 1); Spinacia oleracea [Dumas 1989]
- 0.006 mM for NADH (pH 8.0, 25°C); Sulfolobus acidocaldarius [Chen 2018]
- 0.007 mM for NADPH (pH 8.0, 22°C, wild type enzyme); Escherichia coli [Rane 1997]
- 0.007 mM for NADPH (pH 8.2, 30°C, chimeric enzyme Arabidopsis thaliana acetohydroxy acid synthase is genetically fused in frame with the nucleotide sequence coding for the Spinacia oleracea acetohydroxy acid isomeroreductase and expressed in E. coli); Spinacia oleracea [Dumas 1997]
- 0.0072 mM for NADPH (pH 8.0, 30°C, recombinant enzyme); Oryza sativa [Lee 2005]
- 0.0073 mM for NADPH (pH 8.0, 37°C, mutant K155R); Escherichia coli [Tyagi 2005a]
- 0.0076 mM for NADPH (pH 8.0, 22°C, reaction with acetolactate, mutant enzyme K69L); Escherichia coli [Rane 1997]
- 0.00804 mM for NADPH (pH 8.0, 37°C, mutant K155E); Escherichia coli [Tyagi 2005a]
- 0.0084 mM for NADPH (pH 8.0, 37°C, mutant S414A); Escherichia coli [Tyagi 2005a]
- 0.0089 mM for NADP+ (pH 8.0, 22°C, reaction with 2,3-dihydroxy-3-methylbutanoate, mutant enzyme K69L); Escherichia coli [Rane 1997]
- 0.0093 mM for NADPH (pH 8.0, 37°C, mutant K155Q); Escherichia coli [Tyagi 2005a]
- 0.01 mM for 2-aceto-2-hydroxybutanoate (pH 8.2, 30°C, chimeric enzyme Aabidopsis thaliana acetohydroxy acid synthase genetically fused in frame with the nucleotide sequence coding for the Spinacia oleracea acetohydroxy acid isomeroreductase and expressed in E. coli); Spinacia oleracea [Dumas 1997]
- 0.01 mM for 2-aceto-2-hydroxybutyrate (pH 8.2, 30°C); Spinacia oleracea [Dumas 1992]
- 0.01 mM for 2-acetolactate (pH 8.2, 30°C); Spinacia oleracea [Dumas 1992]
- 0.011 mM for 2-acetolactate (pH 7.5, 25°C); Hordeum vulgare [Durner 1993]
- 0.0112 mM for NADP+ (pH 8.0, 22°C, reaction with 2,3-dihydroxy-3-methylbutanoate, mutant enzyme K75Q); Escherichia coli [Rane 1997]
- 0.014 mM for 2-acetolactate (pH 7.4, 25°C); Escherichia coli [Aulabaugh 1990]
- 0.015 mM for NADPH (30°C with 2-acetolactate or 2-aceto-2-hydroxybutyrate as substrate); Salmonella enterica subsp. enterica serovar Typhimurium [Hofler 1975]
- 0.0173 mM for NADPH (wild-type, pH not specified in the publication, temperature not specified in the publication); Methanococcus aeolicus [Brinkmann-Chen 2013]
- 0.018 mM for NADPH (wild-type, pH not specified in the publication, temperature not specified in the publication); Alicyclobacillus acidocaldarius subsp. acidocaldarius [Brinkmann-Chen 2013]
- 0.019 mM for NADH (mutant enzyme R68D/K69L/K75V/R76D); Escherichia coli [Rane 1997]
- 0.019 mM for NADH (pH 8.0, 22°C, mutant enzyme R68D/K69L/K75V/R76D); Escherichia coli [Rane 1997]
- 0.02 mM for NADPH (pH 8.0, 37°C, mutant E221D); Escherichia coli [Tyagi 2005a]
- 0.02 mM for NADPH (pH 8.0, 37°C, mutant E221Q); Escherichia coli [Tyagi 2005a]
- 0.02 mM for NADPH (wild type enzyme, at pH 7.0 and 50°C); Meiothermus ruber [Reisse 2015]
- 0.022 mM for NADPH (pH 8.0, 22°C); Corynebacterium glutamicum [Lee 2019]
- 0.023 mM for NADPH (pH 8.0, 37°C, mutant E389D); Escherichia coli [Tyagi 2005a]
- 0.0245 mM for NADPH (pH 8.0, 22°C, reaction with 2-acetolactate, mutant enzyme R68QL); Escherichia coli [Rane 1997]
- 0.025 mM for 2-acetolactate (pH 8, 30°C, isoenzyme 1); Spinacia oleracea [Dumas 1989]
- 0.026 mM for NADH (mutant G50D/S52D, pH not specified in the publication, temperature not specified in the publication); Methanococcus aeolicus [Brinkmann-Chen 2013]
- 0.027 mM for NADH (mutant R48P/S51L/S52D/R84A, pH not specified in the publication, temperature not specified in the publication); Alicyclobacillus acidocaldarius subsp. acidocaldarius [Brinkmann-Chen 2013]
- 0.028 mM for NADH (wild-type, pH not specified in the publication, temperature not specified in the publication); Alicyclobacillus acidocaldarius subsp. acidocaldarius [Brinkmann-Chen 2013]
- 0.029 mM for NADP+ (pH 8.0, 22°C, reaction with 2,3-dihydroxy-3-methylbutanoate, mutant enzyme R68Q); Escherichia coli [Rane 1997]
- 0.0365 mM for NADPH (pH 8.0, 22°C, reaction with 2-acetolactate, mutant enzyme R76Q); Escherichia coli [Rane 1997]
- 0.037 mM for 2-aceto-2-hydroxybutyrate (pH 8, 30°C, isoenzyme 1); Spinacia oleracea [Dumas 1989]
- 0.038 mM for 2-aceto-2-hydroxybutyrate (pH 7.5, 25°C); Hordeum vulgare [Durner 1993]
- 0.04 mM for (S)-2-acetolactate (mutant enzyme T84S, with NADH as cosubstrate, at pH 7.0 and 50°C); Meiothermus ruber [Reisse 2015]
- 0.042 mM for 2-acetolactate (pH 8.0, 30°C, recombinant enzyme); Oryza sativa [Lee 2005]
- 0.043 mM for NADH (mutant R48P/S51L/S52D, pH not specified in the publication, temperature not specified in the publication); Alicyclobacillus acidocaldarius subsp. acidocaldarius [Brinkmann-Chen 2013]
- 0.05 mM for NADH (pH 8.0, 22°C); Corynebacterium glutamicum [Lee 2019]
- 0.059 mM for NADH (wild-type, pH not specified in the publication, temperature not specified in the publication); Methanococcus aeolicus [Brinkmann-Chen 2013]
- 0.06 mM for (S)-2-acetolactate (pH 8.0, 60°C, 10 mM Mg2+, cofactor: NADPH); Sulfolobus acidocaldarius [Chen 2018]
- 0.069 mM for NADPH (pH 8.0, 37°C, mutant H132Q); Escherichia coli [Tyagi 2005a]
- 0.07 mM for NADPH (wild-type enzyme, pH 8.0, 30°C); Streptococcus pneumoniae [Kim 2019]
- 0.072 mM for NADP+ (pH 8.0, 22°C, reaction with 2,3-dihydroxy-3-methylbutanoate, mutant enzyme R76Q); Escherichia coli [Rane 1997]
- 0.074 mM for (S)-2-acetolactate (pH 8.0, 37°C, 10 mM Mg2+, cofactor: NADPH); Sulfolobus acidocaldarius [Chen 2018]
- 0.08 mM for (S)-2-acetolactate (wild type enzyme, with NADPH as cosubstrate, at pH 7.0 and 50°C); Meiothermus ruber [Reisse 2015]
- 0.08 mM for NADPH (mutant G50D/S52D, pH not specified in the publication, temperature not specified in the publication); Methanococcus aeolicus [Brinkmann-Chen 2013]
- 0.08 mM for NADPH (pH 8.0, 37°C, mutant D217E); Escherichia coli [Tyagi 2005a]
- 0.082 mM for NADH (mutant enzyme R76D); Escherichia coli [Rane 1997]
- 0.082 mM for NADH (pH 8, 22°C, mutant enzyme R76D); Escherichia coli [Rane 1997]
- 0.091 mM for (S)-2-acetolactate (pH 8.0, 60°C, 6 mM Mg2+, cofactor: NADH); Sulfolobus acidocaldarius [Chen 2018]
- 0.093 mM for (S)-2-acetolactate (pH 8.0, 60°C, 2 mM Mg2+, cofactor: NADPH); Sulfolobus acidocaldarius [Chen 2018]
- 0.099 mM for (S)-2-acetolactate (pH 8.0, 37°C, 10 mM Mg2+, cofactor: NADH); Sulfolobus acidocaldarius [Chen 2018]
- 0.101 mM for NADH (pH 8.2, 30°C); Spinacia oleracea [Dumas 1992]
- 0.11 mM for (S)-2-acetolactate (at pH 8.5 and 37°C); Mycobacterium tuberculosis [Lv 2016]
- 0.12 mM for 2-aceto-2-hydroxybutyrate; Vigna radiata var. radiata [Satyanarayana 1965]
- 0.14 mM for (S)-2-acetolactate (pH 8.0, 25°C, 10 mM Mg2+, cofactor: NADPH); Sulfolobus acidocaldarius [Chen 2018]
- 0.144 mM for (S)-2-acetolactate (pH 8.0, 60°C, 2 mM Mg2+, cofactor: NADH); Sulfolobus acidocaldarius [Chen 2018]
- 0.15 mM for (S)-2-acetolactate (mutant enzyme T84S, with NADPH as cosubstrate, at pH 7.0 and 50°C); Meiothermus ruber [Reisse 2015]
- 0.15 mM for NADH (pH 7.5, 55°C, 5 mM Mg2+, cofactor: NADH); Saccharolobus solfataricus [Chen 2019]
- 0.15 mM for NADPH (pH 7.5, 55°C, 5 mM Mg2+, cofactor: NADH); Saccharolobus solfataricus [Chen 2019]
- 0.157 mM for (S)-2-acetolactate (pH 8.0, 37°C, 2 mM Mg2+, cofactor: NADPH); Sulfolobus acidocaldarius [Chen 2018]
- 0.16 mM for 2-aceto-2-hydroxybutyrate (pH 7.5, 25°C); Neurospora crassa [Kiritani 1966]
- 0.16 mM for NADPH (pH 8, 22°C, mutant enzyme R76Q/R68A); Escherichia coli [Rane 1997]
- 0.165 mM for (S)-2-acetolactate (pH 8.0, 37°C, 2 mM Mg2+, cofactor: NADH); Sulfolobus acidocaldarius [Chen 2018]
- 0.17 mM for 2-ketopantoate (pH 8.0, 37°C, wild-type enzyme); Escherichia coli [Tyagi 2005a]
- 0.184 mM for (S)-2-acetolactate (pH 8.0, 25°C, 2 mM Mg2+, cofactor: NADPH); Sulfolobus acidocaldarius [Chen 2018]
- 0.188 mM for (S)-2-acetolactate (pH 8.0, 25°C, 10 mM Mg2+, cofactor: NADH); Sulfolobus acidocaldarius [Chen 2018]
- 0.193 mM for NADH (mutant enzyme R76Q/R68A); Escherichia coli [Rane 1997]
- 0.193 mM for NADH (pH 8, 22°C, mutant enzyme R76Q/R68A); Escherichia coli [Rane 1997]
- 0.199 mM for NADPH (mutant enzyme S53G, pH 8.0, 30°C); Streptococcus pneumoniae [Kim 2019]
- 0.207 mM for NADH (pH 8.0, 22°C, wild type enzyme); Escherichia coli [Rane 1997]
- 0.207 mM for NADH (wild type enzyme); Escherichia coli [Rane 1997]
- 0.21 mM for 3-hydroxy-2-ketobutyrate (pH 8.0, 37°C, wild-type enzyme); Escherichia coli [Tyagi 2005a]
- 0.222 mM for NADPH (pH 8, 22°C, mutant enzyme R68D/K69L/K75V/R76D); Escherichia coli [Rane 1997]
- 0.24 mM for (S)-2-acetolactate (wild type enzyme, with NADH as cosubstrate, at pH 7.0 and 50°C); Meiothermus ruber [Reisse 2015]
- 0.25 mM for 2-acetolactate (pH 8.0, 37°C, wild-type enzyme); Escherichia coli [Tyagi 2005a]
- 0.26 mM for 3-Hydroxy-3-methyl-2-oxobutanoate (pH 8.0 25°C); Escherichia coli [Verdel-Aranda 2015]
- 0.27 mM for 3-hydroxy-3-methyl-2-ketobutyrate (pH 8.0, 37°C, wild-type enzyme); Escherichia coli [Tyagi 2005a]
- 0.28 mM for 2-Hydroxy-2-methyl-3-oxobutanoate (pH 8.0 25°C); Escherichia coli [Verdel-Aranda 2015]
- 0.285 mM for (2S)-2-acetolactate (pH 8.0, 25°C); Staphylococcus aureus [Patel 2017]
- 0.285 mM for (S)-2-acetolactate (pH 8.0, 25°C); Staphylococcus aureus [Patel 2017]
- 0.29 mM for 2-acetolactate (30°C, with 2-acetolactate or 2-aceto-2-hydroxybutyrate as substrate); Salmonella enterica subsp. enterica serovar Typhimurium [Hofler 1975]
- 0.29 mM for 3-hydroxy-3-ethyl-2-oxobutanoate (pH 8.0 25°C); Escherichia coli [Verdel-Aranda 2015]
- 0.29 mM for Hydroxypyruvate (pH 8.0, 25°C); Mycobacterium tuberculosis [Wun 2020]
- 0.3 mM for 2-hydroxy-2-ethyl-3-oxobutanoate (pH 8.0 25°C); Escherichia coli [Verdel-Aranda 2015]
- 0.32 mM for 2-acetolactate (pH 7.5, 25°C); Neurospora crassa [Kiritani 1966]
- 0.33 mM for NADPH (mutant enzyme D83G, pH 8.0, 30°C); Streptococcus pneumoniae [Kim 2019]
- 0.334 mM for 3-hydroxypyruvate (pH 8.0, 37°C, mutant S414A); Escherichia coli [Tyagi 2005a]
- 0.345 mM for NADPH (mutant enzyme S53T, pH 8.0, 30°C); Streptococcus pneumoniae [Kim 2019]
- 0.355 mM for NADPH (mutant enzyme D191G, pH 8.0, 30°C); Streptococcus pneumoniae [Kim 2019]
- 0.356 mM for 2-acetolactate (pH 8.0, 37°C, mutant E221D); Escherichia coli [Tyagi 2005a]
- 0.395 mM for NADPH (mutant enzyme R49G, pH 8.0, 30°C); Streptococcus pneumoniae [Kim 2019]
- 0.401 mM for NADPH (pH 8, 22°C, mutant enzyme R76D); Escherichia coli [Rane 1997]
- 0.414 mM for 2-acetolactate (pH 8.0, 37°C, mutant S414T); Escherichia coli [Tyagi 2005a]
- 0.441 mM for 3-hydroxypyruvate (pH 8.0, 37°C, mutant E213Q); Escherichia coli [Tyagi 2005a]
- 0.469 mM for (S)-2-acetolactate (pH 8.0, 25°C, 2 mM Mg2+, cofactor: NADH); Sulfolobus acidocaldarius [Chen 2018]
- 0.47-1 mM for NADPH (mutant enzyme S53K, pH 8.0, 30°C); Streptococcus pneumoniae [Kim 2019]
- 0.472 mM for NADPH (mutant enzyme R49E, pH 8.0, 30°C); Streptococcus pneumoniae [Kim 2019]
- 0.58 mM for Hydroxypyruvate (pH 8.0, 25°C); Campylobacter jejuni [Wun 2020]
- 0.588 mM for 3-hydroxypyruvate (pH 8.0, 37°C, mutant E393Q); Escherichia coli [Tyagi 2005a]
- 0.588 mM for NADPH (mutant enzyme R49A, pH 8.0, 30°C); Streptococcus pneumoniae [Kim 2019]
- 0.677 mM for NADPH (mutant enzyme S53A, pH 8.0, 30°C); Streptococcus pneumoniae [Kim 2019]
- 0.711 mM for 2-acetolactate (pH 8.0, 37°C, mutant S414A); Escherichia coli [Tyagi 2005a]
- 0.732 mM for NADPH (mutant enzyme E195A, pH 8.0, 30°C); Streptococcus pneumoniae [Kim 2019]
- 0.78 mM for 2-aceto-2-hydroxybutyrate (30°C); Salmonella enterica subsp. enterica serovar Typhimurium [Hofler 1975]
- 0.8 mM for 2-Hydroxy-2-methyl-3-oxobutanoate (pH 8.0 25°C); Streptomyces avermitilis [Verdel-Aranda 2015]
- 0.818 mM for 3-hydroxypyruvate (pH 8.0, 37°C, mutant H132K); Escherichia coli [Tyagi 2005a]
- 0.893 mM for Hydroxypyruvate (pH 8.0, 30°C, recombinant enzyme); Oryza sativa [Lee 2005]
- 0.895 mM for NADPH (mutant enzyme E195K, pH 8.0, 30°C); Streptococcus pneumoniae [Kim 2019]
- 0.922 mM for 2-acetolactate (pH 8.0, 37°C, mutant H213D); Escherichia coli [Tyagi 2005a]
- 0.929 mM for 2-acetolactate (pH 8.0, 37°C, mutant H132Q); Escherichia coli [Tyagi 2005a]
- 1 mM for NADPH (mutant R48P/S51L/S52D, pH not specified in the publication, temperature not specified in the publication); Alicyclobacillus acidocaldarius subsp. acidocaldarius [Brinkmann-Chen 2013]
- 1 mM for NADPH (mutant R48P/S51L/S52D/R84A, pH not specified in the publication, temperature not specified in the publication); Alicyclobacillus acidocaldarius subsp. acidocaldarius [Brinkmann-Chen 2013]
- 1.036 mM for NADPH (mutant enzyme D191K, pH 8.0, 30°C); Streptococcus pneumoniae [Kim 2019]
- 1.101 mM for 3-hydroxypyruvate (pH 8.0, 37°C, mutant S414T); Escherichia coli [Tyagi 2005a]
- 1.2 mM for 2-Hydroxy-2-methyl-3-oxobutanoate (pH 8.0 25°C); Streptomyces griseus, Streptomyces lividans [Verdel-Aranda 2015]
- 1.218 mM for 2-acetolactate (pH 8.0, 37°C, mutant H155R); Escherichia coli [Tyagi 2005a]
- 1.37 mM for 3-hydroxypyruvate (pH 8.0, 37°C, mutant E221D); Escherichia coli [Tyagi 2005a]
- 1.4 mM for 2-acetolactate (pH 7.3, 30°C); Corynebacterium glutamicum [Leyval 2003]
- 1.467 mM for NADPH (mutant enzyme E195S, pH 8.0, 30°C); Streptococcus pneumoniae [Kim 2019]
- 1.54 mM for pyruvate (pH 8.0, 37°C, wild-type enzyme); Escherichia coli [Tyagi 2005a]
- 1.6 mM for 2-Hydroxy-2-methyl-3-oxobutanoate (pH 8.0 25°C); Streptomyces coelicolor [Verdel-Aranda 2015]
- 1.8 mM for 2-Hydroxy-2-methyl-3-oxobutanoate (pH 8.0 25°C); Streptomyces viridifaciens [Verdel-Aranda 2015]
- 10 mM for 2-hydroxy-2-ethyl-3-oxobutanoate (pH 8.0 25°C); Streptomyces pristinaespiralis [Verdel-Aranda 2015]
- 10 mM for 3-Hydroxy-3-methyl-2-oxobutanoate (pH 8.0 25°C); Streptomyces coelicolor [Verdel-Aranda 2015]
- 1010 mM for pyruvate (pH 8.0 25°C); Streptomyces lividans [Verdel-Aranda 2015]
- 1050 mM for pyruvate (pH 8.0 25°C); Streptomyces ambofaciens [Verdel-Aranda 2015]
- 1060 mM for pyruvate (pH 8.0 25°C); Streptomyces griseus [Verdel-Aranda 2015]
- 1070 mM for pyruvate (pH 8.0 25°C); Corynebacterium glutamicum [Verdel-Aranda 2015]

References:
[Satyanarayana 1965] Satyanarayana, T.; Radhakrishnan, A.N. Biosynthesis of valine and isoleucine in plants. 3. Reductoisomerase of Phaseolus radiatus (1965), Biochim. Biophys. Acta, 110, 380-388.
[Kiritani 1966] Kiritani, K.; Narise, S.; Wagner, R.P. The reductoisomerase of Neurospora crassa (1966), J. Biol. Chem., 241, 2047-2051.
[Shematek 1973] Shematek, E.M.; Arfin, S.M.; Diven, W.F. A kinetic study of alpha-acetohydroxy acid isomeroreductase from Salmonella typhimurium (1973), Arch. Biochem. Biophys., 158, 132-138.
[Hofler 1975] Hofler, J.G.; Decedue, C.J.; Luginbuhl, G.H.; Reynolds, J.A.; Burns, R.O. The subunit structure of alpha-acetohydroxyacid isomeroreductase from Salmonella typhimurium (1975), J. Biol. Chem., 250, 877-882.
[Chunduru 1989] Chunduru, S.K.; Mrachko, G.T.; Calvo, K.C. Mechanism of ketol acid reductoisomerase--steady-state analysis and metal ion requirement (1989), Biochemistry, 28, 486-493.
[Dumas 1989] Dumas, R.; Joyard, J.; Douce, R. Purification and characterization of acetohydroxyacid reductoisomerase from spinach chloroplasts (1989), Biochem. J., 262, 971-976.
[Aulabaugh 1990] Aulabaugh, A.; Schloss, J.V. Oxalyl hydroxamates as reaction-intermediate analogues for ketol-acid reductoisomerase (1990), Biochemistry, 29, 2824-2830.
[Dumas 1992] Dumas, R.; Job, D.; Ortholand, J.Y.; Emeric, G.; Greiner, A.; Douce, R. Isolation and kinetic properties of acetohydroxy acid isomeroreductase from spinach (Spinacia oleracea) chloroplasts overexpressed in Escherichia coli (1992), Biochem. J., 288, 865-874.
[Durner 1993] Durner, J.; Knoerzer, O.C.; Boeger, P. Ketol-acid reductoisomerase from barley (Hordeum vulgare). Purification, properties, and specific inhibition (1993), Plant Physiol., 103, 903-910.
[Dumas 1994] Dumas, R.; Cornillon-Bertrand, C.; Guigue-Talet, P.; Genix, P.; Douce, R.; Job, D. Interactions of plant acetohydroxy acid isomeroreductase with reaction intermediate analogues: correlation of the slow, competitive, inhibition kinetics of enzyme activity and herbicidal effects (1994), Biochem. J., 301, 813-820.
[Biou 1997] Biou, V.; Dumas, R.; Cohen-Addad, C.; Douce, R.; Job, D.; Pebay-Peyroula, E. The crystal structure of plant acetohydroxy acid isomeroreductase complexed with NADPH, two magnesium ions and a herbicidal transition state analog determined at 1.65 A resolution (1997), EMBO J., 16, 3405-3415.
[Rane 1997] Rane, M.J.; Calvo, K.C. Reversal of the nucleotide specificity of ketol acid reductoisomerase by site-directed mutagenesis identifies the NADPH binding site (1997), Arch. Biochem. Biophys., 338, 83-89.
[Dumas 1997] Dumas, R.; Biou, V.; Douce, R. Purification and characterization of a fusion protein of plant acetohydroxy acid synthase and acetohydroxy acid isomeroreductase (1997), FEBS Lett., 408, 156-160.
[Wessel 1998] Wessel, P.M.; Biou, V.; Douce, R.; Dumas, R. A loop deletion in the plant acetohydroxy acid isomeroreductase homodimer generates an active monomer with reduced stability and altered magnesium affinity (1998), Biochemistry, 37, 12753-12760.
[Tyagi 2005a] Tyagi, R.; Lee, Y.T.; Guddat, L.W.; Duggleby, R.G. Probing the mechanism of the bifunctional enzyme ketol-acid reductoisomerase by site-directed mutagenesis of the active site (2005), FEBS J., 272, 593-602.
[Leyval 2003] Leyval, D.; Uy, D.; Delaunay, S.; Goergen, J.L.; Engasser, J.M. Characterisation of the enzyme activities involved in the valine biosynthetic pathway in a valine-producing strain of Corynebacterium glutamicum (2003), J. Biotechnol., 104, 241-252.
[Lee 2005] Lee, Y.; Ta, H.T.; Duggleby, R.G. Cyclopropane-1,1-dicarboxylate is a slow-, tight-binding inhibitor of rice ketol-acid reductoisomerase (2005), Plant Sci., 168, 1035-1040.
[Liu 2007] Liu, X.H.; Chen, P.Q.; Wang, B.L.; Li, Y.H.; Wang, S.H.; Li, Z.M. Synthesis, bioactivity, theoretical and molecular docking study of 1-cyano-N-substituted-cyclopropanecarboxamide as ketol-acid reductoisomerase inhibitor (2007), Bioorg. Med. Chem. Lett., 17, 3784-3788.
[Wang 2007] Wang, B.; Li, Z.; Li, Y.; Wang, S. Syntheses and biological activities of ethyl N-hydroxy-N-(substituted)phenyloxamates as KARI inhibitors (2007), Chem. Res. Chin. Univ., 23, 280-283.
[Wang 2008] Wang, B.; Li, Y.; Wang, J.; Ma, Y.; Li, Z. Molecular design, synthesis and biological activities of amidines as new ketol-acid reductoisomerase inhibitors (2008), Chin. Chem. Lett., 19, 651-654.
[Wang 2009a] Wang, B.; Ma, Y.; Li, Y.; Wang, S.; Li, Z. The design, synthesis of amide KARI inhibitors and their biological activities (2009), Front. Chem. Chin., 4, 186-190.
[Liu 2009] Liu, X.H.; Zhang, C.Y.; Guo, W.C.; Li, Y.H.; Chen, P.Q.; Wang, T.; Dong, W.L.; Wang, B.L.; Sun, H.W.; Li, Z.M. Synthesis, bioactivity and SAR study of N-(5-substituted-1,3,4-thiadiazol-2-yl)-N-cyclopropylformyl-thioureas as ketol-acid reductoisomerase inhibitors (2009), J. Enzyme Inhib. Med. Chem., 24, 545-552.
[Leung 2009] Leung, E.W.; Guddat, L.W. Conformational changes in a plant ketol-acid reductoisomerase upon Mg2+ and NADPH binding as revealed by two crystal structures (2009), J. Mol. Biol., 389, 167-182.
[Liu 2010] Liu, X.H.; Chen, P.Q.; Wang, B.L.; Dong, W.L.; Li, Y.H.; Xie, X.Q.; Li, Z.M. High throughput receptor-based virtual screening under ZINC database, synthesis, and biological evaluation of ketol-acid reductoisomerase inhibitors (2010), Chem. Biol. Drug Des., 75, 228-232.
[Reisse 2015] Reisse, S.; Garbe, D.; Brueck, T. Identification and optimization of a novel thermo- and solvent stable ketol-acid reductoisomerase for cell free isobutanol biosynthesis (2015), Biochimie, 108, 76-84.
[Lv 2016] Lv, Y.; Kandale, A.; Wun, S.J.; McGeary, R.P.; Williams, S.J.; Kobe, B.; Sieber, V.; Schembri, M.A.; Schenk, G.; Guddat, L.W. Crystal structure of Mycobacterium tuberculosis ketol-acid reductoisomerase at 1.0 A resolution - a potential target for anti-tuberculosis drug discovery (2016), FEBS J., 283, 1184-1196.
[Verdel-Aranda 2015] Verdel-Aranda, K.; Lopez-Cortina, S.T.; Hodgson, D.A.; Barona-Gomez, F. Molecular annotation of ketol-acid reductoisomerases from Streptomyces reveals a novel amino acid biosynthesis interlock mediated by enzyme promiscuity (2015), Microb. Biotechnol., 8, 239-252.
[Brinkmann-Chen 2013] Brinkmann-Chen, S.; Flock, T.; Cahn, J.; Snow, C.; Brustad, E.; McIntosh, J.; Meinhold, P.; Zhang, L.; Arnold, F. General approach to reversing ketol-acid reductoisomerase cofactor dependence from NADPH to NADH (2013), Proc. Natl. Acad. Sci. USA, 110, 10946-10951.
[Wun 2020] Wun, S.J.; Johnson, L.A.; You, L.; McGeary, R.P.; Brueck, T.; Schenk, G.; Guddat, L.W. Inhibition studies of ketol-acid reductoisomerases from pathogenic microorganisms (2020), Arch. Biochem. Biophys., 692, 108516 .
[Wang 2017] Wang, B.L.; Zhang, L.Y.; Liu, X.H.; Ma, Y.; Zhang, Y.; Li, Z.M.; Zhang, X. Synthesis, biological activities and SAR studies of new 3-substitutedphenyl-4-substituted benzylideneamino-1,2,4-triazole Mannich bases and bis-Mannich bases as ketol-acid reductoisomerase inhibitors (2017), Bioorg. Med. Chem. Lett., 27, 5457-5462 .
[Patel 2017] Patel, K.M.; Teran, D.; Zheng, S.; Kandale, A.; Garcia, M.; Lv, Y.; Schembri, M.A.; McGeary, R.P.; Schenk, G.; Guddat, L.W. Crystal structures of Staphylococcus aureus ketol-acid reductoisomerase in complex with two transition state analogues that have biocidal activity (2017), Chemistry, 23, 18289-18295 .
[Kim 2019] Kim, G.; Shin, D.; Lee, S.; Yun, J.; Lee, S. Crystal structure of ILvC, a ketol-acid reductoisomerase, from Streptococcus pneumoniae (2019), Crystals, 9, 551 .
[Krishna 2020] Krishna, V.S.; Zheng, S.; Rekha, E.M.; Nallangi, R.; Sai Prasad, D.V.; George, S.E.; Guddat, L.W.; Sriram, D. Design and development of ((4-methoxyphenyl)carbamoyl) (5-(5-nitrothiophen-2-yl)-1,3,4-thiadiazol-2-yl)amide analogues as Mycobacterium tuberculosis ketol-acid reductoisomerase inhibitors (2020), Eur. J. Med. Chem., 193, 112178 .
[Lee 2019] Lee, D.; Hong, J.; Kim, K.J. Crystal structure and biochemical characterization of ketol-acid reductoisomerase from Corynebacterium glutamicum (2019), J. Agric. Food Chem., 67, 8527-8535 .
[Chen 2019] Chen, C.Y.; Chang, Y.C.; Lin, B.L.; Lin, K.F.; Huang, C.H.; Hsieh, D.L.; Ko, T.P.; Tsai, M.D. Use of cryo-EM To uncover structural bases of pH effect and cofactor bispecificity of ketol-acid reductoisomerase (2019), J. Am. Chem. Soc., 141, 6136-6140 .
[Krishna 2019] Krishna, V.S.; Zheng, S.; Rekha, E.M.; Guddat, L.W.; Sriram, D. Discovery and evaluation of novel Mycobacterium tuberculosis ketol-acid reductoisomerase inhibitors as therapeutic drug leads (2019), J. Comput. Aided Mol. Des., 33, 357-366 .
[Chen 2018] Chen, C.; Ko, T.; Lin, K.; Lin, B.; Huang, C.; Chiang, C.; Horng, J. NADH/NADPH bi-cofactor-utilizing and thermoactive ketol-acid reductoisomerase from Sulfolobus acidocaldarius (2018), Sci. Rep., 8, 7176 .